Organism: Capra hircus
Source: miRTarBase
Content: experimentally tested microRNA to target interactions; genes are those of the organism named

Repressed targets with strong evidence (1):
- THBS1 (thrombospondin 1): Luciferase reporter assay, Western blotting, qRT-PCR; PMID 31963559

microRNA: cfa-let-7a
